Organism: Corynebacterium jeikeium K411
Source: RegPrecise 3
Regulator type: Transcription factor
Regulation mode: repressor
Size: 5 genes in 2 operons
Method: comparative genomics reconstruction; positions are relative to the first gene's start codon

Regulated operons:
Operon bioY-bioM-bioN
  Site: ATTGAACAGTGTTCAAG at -39 (score 6.1)
  bioY (jk1118): Substrate-specific component BioY of biotin ECF transporter
  bioM (jk1119): ATPase component BioM of energizing module of biotin ECF transporter
  bioN (jk1120): Transmembrane component BioN of energizing module of biotin ECF transporter
Operon bioB-cg0096
  Site: ACTAAACAGCGTTCAAG at -76 (score 5.4)
  bioB (jk0682): Biotin synthase (EC 2.8.1.6)
  cg0096 (jk0681): conserved hypothetical protein

Regulon: BioQ regulon
Biological process: Biotin biosynthesis
Effector: Biotin
Regulator family: TetR
Regulog: BioQ - Corynebacteriaceae
